USP5: innate immunity interactions
Curated in InnateDB. Organism: Homo sapiens.

TADA3 interacts with USP5 (physical association). pull down, epithelial cell, embryonic kidney cell line, PMID 16189514; affinity chromatography technology, PMID 16189514
UBC physically interacts with USP5 (physical interaction). protein array, PMID 19285159; pull down, PMID 18482987; pull down, PMID 22216260; enzymatic study, PMID 22216260; pull down, PMID 19285159; pull down, PMID 22428841; pull down, PMID 22878415; pull down, PMID 16007098; enzymatic study, PMID 20622874; enzymatic study, PMID 19373254; pull down, PMID 8841133; pull down, PMID 23314748; unspecified method, PMID 23287719